(-)-Acanthocarpan
KEGG compound C10198

## Properties
- Formula: C17H12O7
- Exact mass: 328.0583
- Mol weight: 328.27

## Classification
- Lipids > PK  Polyketides > PK12 Flavonoids > PK1207 Pterocarpans
- Phytochemical compounds > Flavonoids > Isoflavonoids > Pterocarpans

## Cross-references
- CAS: 70285-12-0
- PubChem: 12384
- LIPIDMAPS: LMPK12070127
- KNApSAcK: C00002506
- NIKKAJI: J2.771.738A
